Pathway figure: Major metabolic pathway of the tertiary amine amitriptyline and the secondary amine nortriptyline
Paper: Clinical Pharmacogenetics Implementation Consortium Guideline (CPIC®) for CYP2D6 and CYP2C19 Genotypes and Dosing of Tricyclic Antidepressants: 2016 Update. J. Kevin Hicks, et al. Clin Pharmacol Ther. 2017 Jul;102(1):37-44. PMC5478479, F1

Caption: Major metabolic pathway of the tertiary amine amitriptyline and the secondary amine nortriptyline. For the structural representation the following 2D-images from the National Center for Biotechnology Information PubChem Compound Database are used: amitriptyline - CID=2160 (https://pubchem.ncbi.nlm.nih.gov/compound/2160); nortriptyline - CID=4543 (https://pubchem.ncbi.nlm.nih.gov/compound/4543); 10-hydroxyamitriptyline - CID=6420900 (https://pubchem.ncbi.nlm.nih.gov/compound/6420900); 10-hydroxynortriptyline - CID=6420504 (https://pubchem.ncbi.nlm.nih.gov/compound/6420504) (). All entries were accessed Nov. 8, 2016.
